Type: synthetic organic

Targets:
1. Rev-Erb-α [NR1D1] (antagonist, selective; pEC50 6.3; human; PMID 21043485)
2. Rev-Erb-α [NR1D1] (antagonist, selective; pIC50 6.5; human; PMID 21043485)

Ligand: SR8278